Pathway figure: Monoamine Oxidase Isoenzymes: Genes, Functions and Targets for Behavior and Cancer Therapy
Paper: Monoamine Oxidase Isoenzymes: Genes, Functions and Targets for Behavior and Cancer Therapy. Jean C. Shih. J Neural Transm (Vienna). 2018 Nov;125(11):1553-1566. PMC6245662, F6
Automatic matches of the figure's words to Homo sapiens gene names (unchecked): NRP1, MAOA, VEGFA, CDH1, TWIST1

Caption: MAO A generates ROS that inhibits PHD activity and stabilizes HIF1α to induce epithelial to mesenchymal transition. Generation of ROS by MAO A is elevated by hypoxic conditions that are characteristic of the tumor microenvironment. MAO A’s activation of VEGF-A/NRP1 signaling upregulates the AKT/FOXO1 pathway, resulting in the nuclear export of FOXO1 transcription repressor to increase the expression of nuclear TWIST1. Overall, increasing the MAO A expression promotes epithelial to mesenchymal transition, hypoxia and ROS production to drive prostate tumorigenesis, progression and metastasis. (Adapted from )
